MNXR121844: 3-methylquinoline oxidoreductase

Reaction: a reduced two electron carrier (MNXM36) + 3-methylquinolin-2(1H)-one (MNXM5528) = 3-methylquinoline (MNXM6095) + Acceptor (MNXM8975) + H2O (WATER)
Not balanced or not checked.
EC numbers: 1.3.99.17 (quinoline 2-oxidoreductase)

The same reaction in each source database:
- MetaCyc RXN-641 (3-methylquinoline oxidoreductase): 3-methylquinoline + H2O + an oxidized electron carrier => 3-methyl-2-oxo-1,2-dihydroquinoline + a reduced two electron carrier
- ModelSEED rxn24154 (3-methylquinoline oxidoreductase; RXN-641.c): H2O + Acceptor + 3-methyl-1-benzazine = 3-Methyl-quinolin-2-ol + Donor-H2
